Possible Homo sapiens genes, matched automatically to the figure's text: IDS, IDE, TEF, POR
Possible Mus musculus genes, matched automatically to the figure's text: Ids, ac, Ide, am, mn, Tef, Por, ap, oel

Caption: Red asterisks indicate proteins within the KEGG pathway hsa04142 (lysosomes) that were identified as carbonylated in PSC hepatic tissue.
Paper: Cholestatic liver disease results increased production of reactive aldehydes and an atypical periportal hepatic antioxidant response. Colin T. Shearn, et al. Free Radic Biol Med. ;143:101-114. PMC6848778, F9
Pathway figure: KEGG analysis of carbonylated lysosomal proteins in human end-stage PSC
